Reaction: H+ + NADPH + Coniferaldehyde <-> NADP+ + 3-(4-Hydroxy-3-methoxyphenyl)propanal (SABIO-RK)

Arabidopsis thaliana: 2-alkenal reductase (EC 1.3.1.74), AER (Q39172). Source: Mechanistic and structural studies of apoform, binary, and ternary complexes of the Arabidopsis alkenal double bond reductase At5g16970 (PMID 17028190).
  - H+ + Coniferaldehyde + NADPH => 3-(4-Hydroxy-3-methoxyphenyl)propanal + NADP+; recombinant; 30 °C; concentration(Coniferaldehyde) 0.0001 to 0.01 M, kcat 0.43 s^-1, Km(Coniferaldehyde) 0.00041 M, concentration(unknown compound) 0.012 to 0.032 mg/ml, kcat/Km(Coniferaldehyde) 1060 M^-1 s^-1, Vmax 5.3e-06 katal g^-1, concentration(NADPH) 0.025 M